Organism: Desulfotalea psychrophila (strain LSv54 / DSM 12343)

Sub-pathway: O-acetyl-L-homoserine from L-homoserine
Step 1 of 1: Homoserine O-acetyltransferase, gene metXA (DP1243), UniProt Q6ANV2, EC 2.3.1.31
  L-homoserine + acetyl-CoA = O-acetyl-L-homoserine + CoA [RHEA:13701]
  Location: Cytoplasm
  Function: Transfers an acetyl group from acetyl-CoA to L-homoserine, forming acetyl-L-homoserine.
  Evidence for the pathway: by sequence model

Pathway: L-methionine biosynthesis via de novo pathway (amino-acid biosynthesis) in Desulfotalea psychrophila (strain LSv54 / DSM 12343).
